# C1a-C2a:*-*:C1b-C2b; C1b-C2b:*-*:C1a+C5a-C2a+C5a
KEGG reaction class RC00095 (atom-type changes at the reaction centre, the different atoms and the matched atoms)

Substrate-product pairs:
  Propanoyl-CoA / Propenoyl-CoA

Reactions:
  Propanoyl-CoA + NADP+ <=> Propenoyl-CoA + NADPH + H+ (R00919)
  Electron-transferring flavoprotein + Propanoyl-CoA <=> Reduced electron-transferring flavoprotein + Propenoyl-CoA (R04432)
  Propanoyl-CoA + NAD+ <=> Propenoyl-CoA + NADH + H+ (R10161)
  Propanoyl-CoA + Oxygen <=> Propenoyl-CoA + Hydrogen peroxide (R12356)

Pathways:
  beta-Alanine metabolism (rn00410)
  Propanoate metabolism (rn00640)
  Other carbon fixation pathways (rn00720)
  Metabolic pathways (rn01100)
  Microbial metabolism in diverse environments (rn01120)
  Carbon metabolism (rn01200)

Orthologs:
  acyl-CoA oxidase [EC:1.3.3.6] (K00232)
  butyryl-CoA dehydrogenase [EC:1.3.8.1] (K00248)
  acrylyl-CoA reductase (NADPH) / 3-hydroxypropionyl-CoA dehydratase / 3-hydroxypropionyl-CoA synthetase [EC:1.3.1.84 4.2.1.116 6.2.1.36] (K14469)
  acryloyl-coenzyme A reductase [EC:1.3.1.84] (K15020)
  acrylyl-CoA reductase (NADPH) [EC:1.3.1.-] (K19745)
  acrylyl-CoA reductase (NADH) [EC:1.3.1.95] (K20143)
